GMP biosynthesis in Lacticaseibacillus casei (strain BL23) (Lactobacillus casei)

Class: Purine metabolism

Sub-pathway: GMP from XMP (L-Gln route)
Step 1 of 1: GMP synthase [glutamine-hydrolyzing], gene guaA (LCABL_21540), UniProt B3W952, EC 6.3.5.2
  XMP + L-glutamine + ATP + H2O = GMP + L-glutamate + AMP + diphosphate + 2 H(+) [RHEA:11680]
  Evidence for the pathway: by sequence model
